Pathway figure: Alterations in the steroid biosynthesis pathway in congenital adrenal hyperplasia (CAH)
Paper: Clinically relevant genetic advances in endocrinology. Angela Rogers, et al. Clin Med (Lond). 2013 Jun;13(3):299-305. PMC5922678, Fig 1
Text mining of the figure suggests these Homo sapiens genes: CYP11A1, CYP17A1, HSD3B2, HSD3B1, CYP21A2, CYP11B2, CYP11B1

Caption: Alterations in the steroid biosynthesis pathway in congenital adrenal hyperplasia (CAH). Deficient enzymes are shown in the coloured boxes. Deficiencies in 21-hydroxylase (CYP21A2) (pink box), 17α-hydroxylase (CYP17A1) (maroon box) and 11β-hydroxylase (CYP11B1) (light pink box) result in CAH. In 21-hydroxylase deficiency, which causes about 95% of cases of CAH, production of cortisol and synthesis of aldosterone are reduced and accumulation of precursors such as 17-hydroxyprogesterone leads to increased androgen production, which cause virilisation of female genitalia. Steroids produced in excess in 21-hydroxylase deficiency are shown in italics. CAH = congenital adrenal hyperplasia. Adapted with permission from Auchus et al.
